MNXR114695: beta-D-mannopyranosyl-(1->2)-D-mannopyranose:phosphate alpha-D-mannosyltransferase

Reaction: alpha-D-mannose 1-phosphate (MNXM1106057) + D-mannose (MNXM1364107) = beta-D-mannopyranosyl-(1->2)-D-mannopyranose (MNXM44062) + phosphate (MNXM9)
Mass and charge balanced.
Compounds:
- alpha-D-mannose 1-phosphate (MNXM1106057; chebi:58409), C6H11O9P, charge -2, SMILES O=P([O-])([O-])O[C@H]1O[C@H](CO)[C@@H](O)[C@H](O)[C@@H]1O
- D-mannose (MNXM1364107; chebi:4208), C6H12O6, charge 0, SMILES OC[C@H]1OC(O)[C@@H](O)[C@@H](O)[C@@H]1O
- beta-D-mannopyranosyl-(1->2)-D-mannopyranose (MNXM44062; chebi:62037), C12H22O11, charge 0, SMILES OC[C@H]1O[C@@H](O[C@@H]2C(O)O[C@H](CO)[C@@H](O)[C@@H]2O)[C@@H](O)[C@@H](O)[C@@H]1O
- phosphate (MNXM9; chebi:43474), HO4P, charge -2, SMILES [H]OP(=O)([O-])[O-]
EC numbers: 2.4.1.339 (beta-1,2-mannobiose phosphorylase)

The same reaction in each source database:
- KEGG R11398 (beta-D-mannopyranosyl-(1->2)-D-mannopyranose:phosphate alpha-D-mannosyltransferase): beta-1,2-Mannobiose + Orthophosphate <=> D-Mannose + D-Mannose 1-phosphate
- MetaCyc RXN-17501: beta-1,2-D-mannobiose + phosphate <=> D-mannopyranose + alpha-D-mannose 1-phosphate
- Rhea 49404: beta-D-mannopyranosyl-(1->2)-D-mannopyranose + phosphate = alpha-D-mannose 1-phosphate + D-mannose
- ModelSEED rxn43231: Phosphate + CPD-18909 = D-Mannose + D-Mannose1-phosphate
